Reaction: H2O + 1,8-Diazacyclotetradecane-2,9-dione <-> N-(6-Aminohexanoyl)-6-aminohexanoate (SABIO-RK)